T-cell differentiation antigen CD6 (gene CD6, UniProt P30203, HMDBP13764); also called T12, TP120

Organism: Homo sapiens
Specific function: Cell adhesion molecule that mediates cell-cell contacts and regulates T-cell responses via its interaction with ALCAM/CD166 (PubMed:15048703, PubMed:15294938, PubMed:16352806, PubMed:16914752, PubMed:24945728, PubMed:24584089). Contributes to signaling cascades triggered by activation of the TCR/CD3 complex (PubMed:24584089). Functions as costimulatory molecule; promotes T-cell activation and proliferation (PubMed:15294938, PubMed:16352806, PubMed:16914752). Contributes to the formation and maturation of the immunological synapse (PubMed:15294938, PubMed:16352806). Functions as calcium-dependent pattern receptor that binds and aggregates both Gram-positive and Gram-negative bacteria. Binds both lipopolysaccharide (LPS) from Gram-negative bacteria and lipoteichoic acid from Gram-positive bacteria (PubMed:17601777). LPS binding leads to the activation of signaling cascades and down-stream MAP kinases (PubMed:17601777). Mediates activation of the inflammatory response and the secretion of pro-inflammatory cytokines in response to LPS (PubMed:17601777).
Domains: SRCR; (PF00530)

Associated metabolites
Lipopolysaccharide; Lipoteichoic acid

Pathways
Cell adhesion molecules (map04514)

Gene Ontology
Biological process: lipopolysaccharide-mediated signaling pathway; heterophilic cell-cell adhesion; adaptive immune response; positive regulation of cytokine production involved in inflammatory response; acute inflammatory response to antigenic stimulus; immunological synapse formation; innate immune response; positive regulation of T cell proliferation; response to lipopolysaccharide
Cellular component: immunological synapse; integral to plasma membrane; extracellular region; external side of plasma membrane; intrinsic component of plasma membrane
Molecular function: lipopolysaccharide binding; lipoteichoic acid binding; identical protein binding; scavenger receptor activity

References
PMID 16554811, PMID 9013954, PMID 1919444, PMID 17371992, PMID 2016320, PMID 7678115, PMID 15048703, PMID 15294938, PMID 16914752, PMID 17601777, PMID 24945728, PMID 24584089, PMID 26146185